# Ackr5
Organism: Mus musculus
Protein name: Atypical chemokine receptor 5

Ligands in cell-cell communication lists:
- Adm (Pro-adrenomedullin): listed by Cain 2020, Skelly 2018